MNXR123605: cis,cis-delta17,29-3-oxo-C48:2-[acyl-carrier protein] synthase

Reaction: O-[S-(15Z,27Z-hexatetracontadienoylpantetheine)-4'-phosphoryl]-L-serine residue (MNXM11026) + H(+) (MNXM1) + a malonyl-[acp] (MNXM731939) = O-[S-3-oxo-(17Z,29Z-octatetracontadienoylpantetheine)-4'-phosphoryl]-L-serine residue (MNXM11031) + CO2 (MNXM13) + a soluble [acyl-carrier protein] (MNXM740695)
Mass and charge balanced.
EC numbers: 2.3.1.294 (meromycolic acid 3-oxoacyl-(acyl carrier protein) synthase II)

The same reaction in each source database:
- MetaCyc RXN1G-660 (cis,cis-delta17,29-3-oxo-C48:2-[acyl-carrier protein] synthase): a cis,cis-delta15,27-C46:2-[acp] + a malonyl-[acp] + H+ => a cis,cis-delta17,29-3-oxo-C48:2-[acp] + a soluble [acyl-carrier protein] + CO2
